DPC7 (SGD:S000113563)
Organism: Saccharomyces cerevisiae S288C
Type: Gene Ontology causal activity model

Annotated activities:
- DPC7 has no recorded molecular function [GO_REF:0000015]
- DPC7 has no recorded biological process [GO_REF:0000015]
Other statements:
- DPC7 (located in endoplasmic reticulum) [PMID 26928762]